Automatic matches of the figure's words to Homo sapiens gene names (unchecked): SF3B2, GLS, TRE-TTC3-1, TREH, MAPK1, MAPK3, MAPK11, MAPK12, MAPK13, MAPK14, MAPK8, MAPK9, MAPK10, SHE, NOS1, NOS2, NOS3

Caption: Compound–target–pathway network of identified key compounds, key targets, and the top 20 pathways using the KEGG database. Pink ellipse nodes represent the compounds in LQZ, green diamond nodes represent the key targets, and blue “V” represent the pathways enriched according to the KEGG database
Paper: Liangxue-Qushi-Zhiyang
Decoction Ameliorates DNCB-Induced
Atopic Dermatitis in Mice through the MAPK Signaling Pathway Based
on Network Pharmacology. Lili Zhang, et al. ACS Omega. 2024 Apr 23;9(16). PMC11044150, F5
Pathway figure: Compound–target–pathway network of identified key
compounds, key targets, and the top 20 pathways using the KEGG database
